MNXR115645: cyanophycin synthase (L-arginine-adding)

Reaction: cyanophycin (MNXM10502) + ADP (MNXM40333) + phosphate (MNXM9) = ATP (MNXM3) + [cyanophycin]-L-aspartate (MNXM726765) + L-arginine (MNXM739527)
Not balanced or not checked.
Compounds:
- cyanophycin (MNXM10502; metacycM:Cyanophycin), C40H68N20O16*2, charge 0, SMILES [*]N[C@@H](CC(=O)N[C@@H](CCCNC(N)=[NH2+])C(=O)[O-])C(=O)N[C@@H](CC(=O)N[C@@H](CCCNC(N)=[NH2+])C(=O)[O-])C(=O)N[C@@H](CC(=O)N[C@@H](CCCNC(N)=[NH2+])C(=O)[O-])C(=O)N[C@@H](CC(=O)N[C@@H](CCCNC(N)=[NH2+])C(=O)[O-])C([*])=O
- ADP (MNXM40333; chebi:456216), C10H12N5O10P2, charge -3, SMILES NC1=NC=NC2=C1N=CN2[C@@H]1O[C@H](COP(=O)([O-])OP(=O)([O-])[O-])[C@@H](O)[C@H]1O
- phosphate (MNXM9; chebi:43474), HO4P, charge -2, SMILES [H]OP(=O)([O-])[O-]
- ATP (MNXM3; chebi:30616), C10H12N5O13P3, charge -4, SMILES NC1=NC=NC2=C1N=CN2[C@@H]1O[C@H](COP(=O)([O-])OP(=O)([O-])OP(=O)([O-])[O-])[C@@H](O)[C@H]1O
- [cyanophycin]-L-aspartate (MNXM726765; metacycM:Cyanophycin-aspartate), C44H72N21O20*, charge -2, SMILES [*]N[C@@H](CC(=O)N[C@@H](CCCNC(N)=[NH2+])C(=O)[O-])C(=O)N[C@@H](CC(=O)N[C@@H](CCCNC(N)=[NH2+])C(=O)[O-])C(=O)N[C@@H](CC(=O)N[C@@H](CCCNC(N)=[NH2+])C(=O)[O-])C(=O)N[C@@H](CC(=O)N[C@@H](CCCNC(N)=[NH2+])C(=O)[O-])C(=O)N[C@@H](CC(=O)[O-])C(=O)[O-]
- L-arginine (MNXM739527; chebi:32682), C6H15N4O2, charge 1, SMILES NC(=[NH2+])NCCC[C@H]([NH3+])C(=O)[O-]
EC numbers: 6.3.2.30 (cyanophycin synthase (L-arginine-adding))

The same reaction in each source database:
- MetaCyc 6.3.2.30-RXN: [cyanophycin]-L-aspartate + L-arginine + ATP => cyanophycin + ADP + phosphate
- ModelSEED rxn19007 (cyanophycin synthase (L-arginine-adding); 6.3.2.30-RXN.c; CphA (ambiguous); CphA1 (ambiguous); CphA2 (ambiguous); cyanophycin synthetase (ambiguous); cyanophycin:L-arginine ligase (ADP-forming); multi-L-arginyl-poly-L-aspartate synthase (ambiguous)): ATP + L-Arginine + Cyanophycin-aspartate = ADP + Phosphate + Cyanophycin
